Pathway figure: Models for disassembly of the metazoan replisome. The figure summarises data from this manuscript together with previous studies with early embryos of Caenorhabditis elegans and extracts of Xenopus laevis eggs
Paper: PMC7926238
Possible Homo sapiens genes, matched automatically to the figure's text: LRR1, CUL2, MCM3, MCM5, MCM4, MCM6, MCM2, CDC45, UFD1, TRAIP, OFD1
